Organism: Nocardiaceae
Source: RegPrecise 3
Regulator type: Transcription factor
Genomes: Rhodococcus sp. RHA1 (11 genes); Nocardia farcinica IFM 10152 (7 genes); Rhodococcus opacus B4 (4 genes)
Most common sites: CGTCTTGTATACAGCAAG, CTTGCTGTATACAAGACG, CCGGTCGTATACAACTGG, TGTGGTGTATACATATTG, CATATTGTATGCAGGAAA, TTTCCTGCATACAATATG

Regulated gene orthologs, most conserved first:
- Nfa20840 (Transcriptional regulator, GntR family): 3 of 3 genomes (RHA1_ro03856, nfa20840, ROP_14220)
- Arth_3540 (Major facilitator superfamily transporter): 2 of 3 genomes (RHA1_ro03857, nfa20830)
- Arth_3542 (Nitrilase/cyanide hydratase and apolipoprotein N-acyltransferase): 2 of 3 genomes (RHA1_ro03855, nfa20850)
- nfa20860 (dihydroorotate dehydrogenase): 2 of 3 genomes (RHA1_ro03854, nfa20860)
- nfa20880 (cupin 2 domain-containing protein): 2 of 3 genomes (RHA1_ro03852, nfa20880)
- nfa20890 (NADH-FMN oxidoreductase): 2 of 3 genomes (RHA1_ro03851, nfa20890)
- Arth_3540-2 (Major facilitator superfamily transporter): 2 of 3 genomes (RHA1_ro03017, ROP_14210)
- Arth_3539 (Protein of unknown function DUF2848): 2 of 3 genomes (RHA1_ro03018, ROP_14200)
- Arth_3542-3 (Nitrilase/cyanide hydratase and apolipoprotein N-acyltransferase): 2 of 3 genomes (RHA1_ro03015, ROP_14230)

Regulog: Nfa20840 - Nocardiaceae
Regulator family: GntR/Others
